# CodY regulon

Organism: Lactococcus lactis subsp. lactis Il1403
Source: RegPrecise 3
Regulator type: Transcription factor
Regulation mode: repressor (activator)
Size: 30 genes in 13 operons
Method: comparative genomics reconstruction; positions are relative to the first gene's start codon

Regulated operons:
- oppA1. Sites: AATTATCAGAAAAAT at -123 (score 5.2); AATTTTCAGAATAAT at -55 (score 5.2). Genes: oppA1 (L143312): Oligopeptide ABC transporter, substrate-binding protein (TC 3.A.1.5.1).
- gltB-gltD. Site: AATTGTCAGAATATA at -80 (score 4.7). Genes: gltB (L0119): Glutamate synthase [NADPH] large chain (EC 1.4.1.13); gltD (L114827): Glutamate synthase [NADPH] small chain (EC 1.4.1.13).
- nrgA-nrgB. Site: AATTGTCAGAAAATA at -62 (score 5). Genes: nrgA (L0236): Ammonium transporter; nrgB (L0235): Nitrogen regulatory protein P-II.
- ilvD-ilvB-ilvN-ilvC-ilvA. Site: AATATTCTGACAAAT at -86 (score 4.9). Genes: ilvD (L0077): Dihydroxy-acid dehydratase (EC 4.2.1.9); ilvB (L0078): Acetolactate synthase large subunit (EC 2.2.1.6); ilvN (L0079): Acetolactate synthase small subunit (EC 2.2.1.6); ilvC (L0080): Ketol-acid reductoisomerase (EC 1.1.1.86); ilvA (L0081): Threonine dehydratase (EC 4.3.1.19).
- oppA1-oppB1-oppC1-oppD1-oppF1. Sites: AATTTTCAGAAAACA at -129 (score 4.7); AATTTTCTGACAATA at -61 (score 5). Genes: oppA1 (L145267): Oligopeptide ABC transporter, substrate-binding protein (TC 3.A.1.5.1); oppB1 (L147009): Oligopeptide ABC transporter, permease protein 1 (TC 3.A.1.5.1); oppC1 (L147936): Oligopeptide ABC transporter, permease protein 2 (TC 3.A.1.5.1); oppD1 (L148976): Oligopeptide ABC transporter, ATP-binding protein 1 (TC 3.A.1.5.1); oppF1 (L150031): Oligopeptide ABC transporter, ATP-binding protein 2 (TC 3.A.1.5.1).
- codY. Site: AATTTTCTGACAATT at -101 (score 5.4). Genes: codY (L0243): Nutrient limitation global transcriptional regulator CodY, CodY family.
- hisC-hisZ-hisG-hisD. Site: ATAATTCAGATAATT at -299 (score 4.7). Genes: hisC (L0065): Histidinol-phosphate aminotransferase (EC 2.6.1.9); hisZ (L0341): ATP phosphoribosyltransferase regulatory subunit (EC 2.4.2.17); hisG (L0066): ATP phosphoribosyltransferase catalytic subunit (EC 2.4.2.17); hisD (L0067): Histidinol dehydrogenase (EC 1.1.1.23).
- dapA. Site: AATTGTCACAAAATT at -190 (score 4.8). Genes: dapA (L0093): Dihydrodipicolinate synthase (EC 4.2.1.52).
- pepC. Site: ATTTTTTTGATAATT at -125 (score 4.8). Genes: pepC (L130687): Aminopeptidase C (EC 3.4.22.40).
- hom-thrB. Site: AATTATCTTAAAATT at -41 (score 4.9). Genes: hom (L0090): Homoserine dehydrogenase (EC 1.1.1.3); thrB (L0091): Homoserine kinase (EC 2.7.1.39).
- thrA. Site: AATTATCTGAAAATT at -70 (score 5.6). Genes: thrA (L0097): Aspartokinase (EC 2.7.2.4).
- serC-serA-serB. Site: AATTATCAGAAAATT at -59 (score 5.6). Genes: serC (L0083): Phosphoserine aminotransferase (EC 2.6.1.52); serA (L0084): D-3-phosphoglycerate dehydrogenase (EC 1.1.1.95); serB (L0085): Phosphoserine phosphatase (EC 3.1.3.3).
- metA-metB1. Site: AATTTTCCGAAAAAT at -226 (score 4.9). Genes: metA (L0101): Homoserine O-succinyltransferase (EC 2.3.1.46); metB1 (L0102): Cystathionine gamma-synthase (EC 2.5.1.48).

Biological process: Amino acid metabolism
Effector: Guanosine triphosphate; Branched-chain amino acids
Regulator family: CodY
Regulator locus tag: L0243
Regulog: CodY - Streptococcaceae
